Oligomannose-Type Glycan Processing in the Endoplasmic Reticulum and Its Importance in Misfolding Diseases
Oligomannose-Type Glycan Processing in the Endoplasmic Reticulum and Its Importance in Misfolding Diseases. Taiki Kuribara, et al. Biology (Basel). 2022 Feb;11(2):199. PMC8869290, F1

Schematic representation of glycoprotein ERQC. First, mature G3M9GN2 glycan is attached to newly ribosome-synthesized polypeptide by the action of oligosaccharyltransferase (OST) complex. Subsequently, glucosidase I and II sequentially trim two glucose residues, yielding G1M9GN2 glycoproteins. This glycan structure is critical to protein folding of glycoproteins. Namely, calnexin (CNX) and its soluble homologue calreticulin (CRT) capture G1M9GN2 polypeptides by its lectin activity, and their complex with protein disulfide isomerases (PDIs) accelerates protein folding of G1M9GN2 glycoproteins. Next, outermost glucose residues of G1M9GN2 glycoproteins are trimmed by glucosidase II, and folding states of resultant M9GN2 glycoproteins are checked by a folding sensor enzyme (UGGT1). Once UGGT1 determined folding intermediates, the enzyme re-transfers a single glucose residue to A-branch of M9GN2-glycoproteins. This regenerating G1M9GN2 folding intermediate obtains a refolding opportunity by the CNX/CRT-PDIs complex. This cycle system, referred to as the CNX/CRT cycle, can maximize protein folding in the ER. After the sensing process, M9GN2 glycoproteins become substrate of mannosidases in the ER (EDEM1, EDEM2 and EDEM3). A major pathway in mammalian cells is mannose-trimming of M8BGN2 from M9GN2 by the action of EDEM2, and subsequent mannose-trimmings by EDEM3/EDEM1 generate M7AGN2 and further trimmed oligomannose-type glycan. On the other hand, whether M8AGN2 and M8CGN2-glycoproteins are generated in the ER is still under investigation. Although it is believed that the M8AGN2 and M8CGN2 are mainly generated by the action of Golgi mannosidases in vivo, based on the in vitro branch specificity of EDEMs [,], EDEM1 or EDEM3 may mediate the process. However, further evidence in vivo and in vitro is necessary. At least, results of total cellular glycan analysis of MAN1B1-CDG patient indicate that M8AGN2 exists and M6isoGN2 is accumulating in patients’ cells, though where these glycans are produced originally is unclear []. Collectively, based on in vitro ER lectins and enzymes specificity [,,], it is considered that M8BGN2 and M8AGN2 can act as secretion signal and degradation signal precursor, respectively. To consider this possibility in vivo, further evidence is necessary. 3D structures of CRT, glucosidase II and UGGT1 are visualized by Waals software. The PDB IDs of the structures are 5F0E for glucosidase II [], 6ENY for CRT [], and 5N2J for UGGT1 [].

Candidate Homo sapiens genes, from OCR of the figure and alias matching: UGGT1, EDEM2, EDEM1, EDEM3
